Organism: Mus musculus
Source: UbiBrowser, known E3 ligase substrates

Substrates (2):
- Tnfaip3 (tumor necrosis factor, alpha-induced protein 3): PMID 34416243
- Stat1 (signal transducer and activator of transcription 1): PMID 32123171

E3 family: RING
E3 ubiquitin ligase: Rnf31 (ring finger protein 31)
